PCDHB14: pathway-derived functional interactions
Reactome functional interaction network. Organism: Homo sapiens.

PCDHB14 is acted on by [catalysis, same complex, shared input] CTNNB1.
PCDHB14 is functionally linked, without direction, to [same complex, shared input] ACTA1, ACTA2, ACTB, ACTBL2, ACTC1, ACTG1, ACTG2, CTNNA2.
PCDHB14 is functionally linked, without direction, to [same complex] CTNNA1, CTNNA3, CTNNAL1.
PCDHB14 is functionally linked, without direction, to [shared input] CDH1, CDH10, CDH11, CDH12, CDH13, CDH15, CDH16, CDH17, CDH18, CDH19, CDH20, CDH22, CDH23, CDH24, CDH3, CDH4, CDH5, CDH6, CDH7, CDH8, CDH9, CDHR1, CDHR2, CELSR1, CELSR2, CELSR3, DCHS1, FAT1, FAT2, PCDH1, PCDH10, PCDH11X, PCDH11Y, PCDH12, PCDH15, PCDH20, PCDH7, PCDH8, PCDH9, PCDHA1, PCDHA10, PCDHA11, PCDHA12, PCDHA13, PCDHA2, PCDHA3, PCDHA4, PCDHA5, PCDHA6, PCDHA7, PCDHA8, PCDHA9, PCDHAC1, PCDHAC2, PCDHB1, PCDHB10, PCDHB11, PCDHB12, PCDHB13, PCDHB15, PCDHB16, PCDHB2, PCDHB3, PCDHB4, PCDHB5, PCDHB6, PCDHB7, PCDHB8, PCDHGA1, PCDHGA10, PCDHGA11, PCDHGA12, PCDHGA2, PCDHGA3, PCDHGA5, PCDHGA6, PCDHGA7, PCDHGA8, PCDHGB1, PCDHGB2, PCDHGB4, PCDHGB6, PCDHGB7, PCDHGC3, PCDHGC4, PCDHGC5.